The Channel-forming Otopetrin (OTOP) Family (TC 1.A.110)

Transporter Classification Database family. Class 1: Channels/Pores; subclass 1.A: α-Type Channels. 10 transport systems.

1.A.110.1.1  OTOP1 of 600 aas and 12 TMSs in a 5 + 5 + 2 arrangement. OTOP1 is a pH-sensitive proton-selective ion channel enriched in acid-detecting taste receptor cells and is required for their zinc-sensitive proton conductance (Tu et al. 2018). Two related murine genes, Otop2 and Otop3, and a Drosophila ortholog also encode proton channels. Evolutionary conservation of the gene family and its widespread tissue distribution suggest a broad role for proton channels in physiology and pathophysiology (Tu et al. 2018). Structural motifs for subtype-specific pH-sensitive gating of vertebrate otopetrin proton channels have been analyzed (Teng et al. 2022). Gating elements for carvacrol activation of the OTOP1 proton channel have been examined (Hu et al. 2024). Carvacrol selectively activates mOTOP1, while mOTOP2, mOTOP3, and Chelonia mydas OTOP1 (CmOTOP1) are insensitive to carvacrol activation at neutral pH. Through chimera and point mutation experiments, swapping S134 in transmembrane segment 3 (TMS3) and T247 in the TM56 linker abolished carvacrol activation of mOTOP1 and conferred activation on CmOTOP1. Thus, these two residues are critical for carvacrol sensitivity. Thus, TMS3 and the TMS5-6 linker are pivotal gating residues of OTOP1 channels and potential docking sites for drug design (Hu et al. 2024).
Example: OTOP1 of Mus musculus
Substrates: proton
Protein: Otop1 (Q80VM9) - Proton channel OTOP1 - Mus musculus (Mouse) - 10 TMS - Membrane / Multi-pass membrane protein

1.A.110.1.2  OTOP1 H+ channel of 612 aas and 10 TMSs in an apparent 4 + 4 + 2 TMS arrangement (Tu et al. 2018). OTOP1 is a protein required for development of gravity-sensing otoconia in the vestibular system. It forms a proton-selective ion channel (Tu et al. 2018). Proton channel activity is only weakly-sensitive to voltage and is probably required in cell types that use changes in intracellular pH for cell signaling or to regulate biochemical or developmental processes (Tu et al. 2018). In the vestibular system of the inner ear, it is required for the formation and function of otoconia, calcium carbonate crystals that sense gravity and acceleration. It regulates purinergic control of intracellular calcium in vestibular supporting cells and may be involved in sour taste perception in sour taste cells by mediating entry of protons within the cytosol. It is also involved in energy metabolism, by reducing adipose tissue inflammation and protecting from obesity-induced metabolic dysfunction. Two extracellular loops in the human Otop1 proton channel function in proton sensing and transport (Li et al. 2022). OTOP1 is N-glycosylated on two asparagine residues in the third extracellular loop. Glycosylation is necessary for OTOP1 to show the maximal degree of H+ current densities at the plasma membrane through promoting its targeting to the plasma membrane. (Sasaki et al. 2024).
Example: OTOP1 of Homo sapiens
Substrates: hydron, proton
Protein: OTOP1 (Q7RTM1) - Proton channel OTOP1 - Homo sapiens (Human) - 10 TMS - Membrane / Multi-pass membrane protein

1.A.110.1.3  OTOP2 H+ channel of 562 aas and 10 TMSs in a 5 + 5 + 2 arrangement (Tu et al. 2018).
Example: OTOP2 of Homo sapiens
Substrates: hydron
Protein: OTOP2 (Q7RTS6) - Proton channel OTOP2 - Homo sapiens (Human) - 12 TMS - Membrane / Multi-pass membrane protein

1.A.110.1.4  OTOP3 of 596 aas and 10 TMSs in a 5 + 5 + 2 TMS arrangement (Tu et al. 2018).
Example: OTOP3 of Homo sapiens
Substrates: hydron
Protein: OTOP3 (Q7RTS5) - Proton channel OTOP3 - Homo sapiens (Human) - 12 TMS - Membrane / Multi-pass membrane protein

1.A.110.1.5  Zinc-sensitive proton channel, OTOP1, of 586 aas and 10 TMSs in a 5 + 5 + 2 TMS arrangement (Tu et al. 2018). It inhibits P2Y purinoceptors and modulates calcium homeostasis and influx of calcium in response to extracellular ATP. It is essential for the formation of otoliths in the inner ear of developing larvae and for the perception of gravity and acceleration (Söllner et al. 2004; Hughes et al. 2004). The 3-d structure has been determined by cryoEM (Saotome et al. 2019) (see family description). Mutations in the Otopetrin 1 gene in mice and fish produce an unusual bilateral vestibular pathology that involves the absence of otoconia without hearing impairment (Hurle et al. 2011).
Example: OTOP1 of Danio rerio (Zebrafish) (Brachydanio rerio)
Substrates: calcium ion, proton
Protein: otop1 (Q7ZWK8) - Proton channel OTOP1 - Danio rerio (Zebrafish) (Brachydanio rerio) - 12 TMS - Membrane / Multi-pass membrane protein

1.A.110.1.6  OtoPetrin-like (Otpl6) of 581 aas and 12 TMSs.
Example: Otpl6 of Caenorhabditis elegans
Substrates: proton
Protein: otpl-6 (Q22977) - OToPetrin-Like - Caenorhabditis elegans - 12 TMS

1.A.110.1.7  OToPetrin-like protein, isoform D, of 647 aas and 12 or 13 TMSs in a 5 +7 or 8 TMS arrangement.
Example: OTOP, isoform D of Drosophila melanogaster (Fruit fly)
Substrates: proton
Protein: OtopLb (X2J8I0) - CG3332, isoform D - Drosophila melanogaster (Fruit fly) - 13 TMS

1.A.110.1.8  Putative otopetrin of 747 aas and 11 or 12 TMSs in a 1 + 3 + 7 or 8 TMS arrangement.
Example: Putative Otop protein of Schistosoma mansoni (Blood fluke)
Protein: G4VMW5 - Putative otopetrin - Schistosoma mansoni (Blood fluke) - 7 TMS

1.A.110.1.9  The OTOP3 protopn channel protein of 681 aas and 12 TMSs. The cryo-EM structure along with functional characteristics have been described (Chen et al. 2019). XtOTOP3 forms a homodimer with each subunit containing 12 transmembrane helices that can be divided into two structurally homologous halves; each half assembles as an alpha-helical barrel that could serve as a proton conduction pore.
Example: OTOP3 of Xenopus tropicalis
Substrates: proton
Protein: otop3 (A9JTM7) - Proton channel OTOP3 - Xenopus tropicalis (Western clawed frog) (Silurana tropicalis) - 12 TMS
Structures: 6O84

1.A.110.1.10  Otop3 of 600 aas and 12 TMSs in a 5 + 5 + 2 TMS arrangement. The high resolution 3-d structure has been determined by cryoEM (Saotome et al. 2019) (see family description). Applications of solution NMR for studying structure, dynamics, and interactions of polytopic integral membrane proteins have been reviewed (Danmaliki and Hwang 2020).
Example: Otop3 of Gallus gallus (chicken)
Substrates: hydron
Protein: R4GK65 - Uncharacterized protein - Gallus gallus (Chicken) - 12 TMS